Mrps7 (MGI:MGI:1354367)
GO-CAM causal activity model. Organism: Mus musculus.

Annotated activities:
- Mrps7 acts causally upstream of or within translation [sequence alignment: PMID 10581179]
- Mrps7 has structural constituent of ribosome [sequence alignment: PMID 10581179]
Other statements:
- Mrps7 (located in mitochondrion (part of brain)) [high throughput direct assay: PMID 14651853]
- Mrps7 (located in mitochondrion (part of liver)) [high throughput direct assay: PMID 14651853]
- Mrps7 (located in mitochondrion (part of metanephros)) [high throughput direct assay: PMID 14651853]
- Mrps7 (located in mitochondrion) [high throughput direct assay: PMID 18614015]
- Mrps7 (part of mitochondrial small ribosomal subunit) [sequence alignment: PMID 10581179]